Candidate Homo sapiens genes, from OCR of the figure and alias matching: ZMPSTE24, CDCA7L, SLC20A2

Caption: Model for the pathway of a-factor biogenesis. The a-factor biosynthetic intermediates and the components of the a-factor biogenesis machinery are shown (see the text for more information). Several of the a-factor intermediates can be directly visualized by SDS-PAGE and are designated P0, P1, P2, and M (). The a-factor precursor contains an NH2-terminal extension, a mature portion, and a COOH-terminal CAAX motif, as indicated at top. During a-factor biogenesis, the unmodified a-factor precursor (P0) undergoes COOH-terminal modification (prenylation, proteolytic cleavage of AAX, and carboxylmethylation) to yield the fully COOH-terminally modified species P1. Next, NH2-terminal proteolytic processing occurs in two distinct steps, the first (P1→ P2) cleavage removing seven residues from the NH2-terminal extension to yield the P2 species, and the second (P2→ M) cleavage generating mature a-factor, which is exported from the cell. Question marks indicate that the corresponding component has not yet been genetically identified.
Paper: A Novel Membrane-associated Metalloprotease, Ste24p, Is Required for the First Step of NH2-terminal Processing of the Yeast a-Factor Precursor. Konomi Fujimura-Kamada, et al. J Cell Biol. 1997 Jan 27;136(2):271-285. PMC2134828, Figure 1
Pathway figure: Model for the pathway of a-factor biogenesis
